Relations of Homo sapiens SLC25A25-AS1 in Comparative Toxicogenomics Database, through Pathway Commons

SLC25A25-AS1 is affected by N,N-diethyl-m-toluamide [PMID 28991164]; aristolochic acid A [PMID 33212167]; cisplatin [PMID 27594783]; dicrotophos [PMID 28302478]; fipronil [PMID 28991164].